Compound: Chloramphenicol 3-acetate
KEGG compound C03601

[Properties]
* Formula: C13H14Cl2N2O6
* Exact mass: 364.0229
* Mol weight: 365.16

[Reactions]
* Acetyl-CoA + Chloramphenicol <=> CoA + Chloramphenicol 3-acetate (R03065, EC 2.3.1.28)

[Cross-references]
* CAS: 10318-16-8
* PubChem: 6392
* ChEBI: 16730
* J-GLOBAL: J1.692.373G
